Organism: Pseudoalteromonas translucida (strain TAC 125)

Sub-pathway: malonyl-CoA from acetyl-CoA
Step 1 of 1: Acetyl-coenzyme A carboxylase carboxyl transferase subunit alpha, gene accA (PSHAa2014), UniProt Q3IIX1, EC 2.1.3.15
  N(6)-carboxybiotinyl-L-lysyl-[protein] + acetyl-CoA = N(6)-biotinyl-L-lysyl-[protein] + malonyl-CoA [RHEA:54728]
  Location: Cytoplasm
  Function: Component of the acetyl coenzyme A carboxylase (ACC) complex. First, biotin carboxylase catalyzes the carboxylation of biotin on its carrier protein (BCCP) and then the CO(2) group is transferred by the carboxyltransferase to acetyl-CoA to form malonyl-CoA.
  Evidence for the pathway: by sequence model
Step 1 of 1: Acetyl-coenzyme A carboxylase carboxyl transferase subunit beta, gene accD (PSHAa2074), UniProt Q3IF41, EC 2.1.3.15
  N(6)-carboxybiotinyl-L-lysyl-[protein] + acetyl-CoA = N(6)-biotinyl-L-lysyl-[protein] + malonyl-CoA [RHEA:54728]
  Cofactors: Zn(2+)
  Location: Cytoplasm
  Function: Component of the acetyl coenzyme A carboxylase (ACC) complex. Biotin carboxylase (BC) catalyzes the carboxylation of biotin on its carrier protein (BCCP) and then the CO(2) group is transferred by the transcarboxylase to acetyl-CoA to form malonyl-CoA.
  Evidence for the pathway: by sequence model

Pathway: malonyl-CoA biosynthesis (lipid metabolism) in Pseudoalteromonas translucida (strain TAC 125).
